YBX3 (Homo sapiens): relations recorded in PhosphoSitePlus

YBX3 has its phosphorylation controlled by CHEK1 [PMID 21851590, 23312004].